Plppr3 (MGI:MGI:2388640)
Organism: Mus musculus
Type: Gene Ontology causal activity model

Annotated activities:
- Plppr3 has protein binding; input Trim67 [physical interaction: PMID 22337885]
- Plppr3 has protein binding; input Plppr4 [physical interaction: PMID 22337885]